# (Gal)6 (Glc)1 (GlcNAc)3 (LFuc)1 (Cer)1
KEGG glycan G10386

Properties
Mass: 1890.7 (Cer)
Composition: (Gal)6 (Glc)1 (GlcNAc)3 (LFuc)1 (Cer)1

Cross-references
CCSD
GlyTouCan: G47781GM
JCGGDB: JCGG-STR030605
